Mannose metabolism

Organism: multiple species (generic pathway)
Source: PANTHER Pathway P02752

The degradation of many polysaccharides and glycoproteins yields mannose, which is phosphorylated by hexokinase to generate mannose-6-phosphate. Mannose-6-phosphate is converted to fructose-6-phosphate, and then enters the glycolytic pathway or is converted to glucose-6-phosphate by the gluconeogenic pathway.
Reference: Biochemiscal Pathways - An Atlas of Biochemistry and Molecular Biology Edited by Gerhard Michal
Reference: Biochemistry by Voet and Voet
Reference: Color Atlas of Biochemistry by Jan Koolman and Klaus-Heinrich Rohm

Steps (the source gives no order; links and order are inferred where one step's product is used by another):

(1) State transition
Equation: Glucose -> Glucose 6-phosphate
Followed by: step 2

(2) State transition
Equation: Glucose 6-phosphate -> Fructose 6-phosphate
Followed by: step 3, step 10

(3) State transition
Equation: Fructose 6-phosphate -> Mannose 6-phosphate
Enzyme or catalyst: Mannose 6-P isomerase
Where:
  Mannose 6-P isomerase: family of Homo sapiens MPI; Arabidopsis thaliana PMI2, PMI1; Aspergillus nidulans FGSC A4 manA; Caenorhabditis elegans C05C8.7; Candida albicans SC5314 PMI1; Cryptococcus deneoformans JEC21 MAN1; Leishmania major PMI; Oryza sativa Japonica Group Os01g0127900; Pan troglodytes MPI; Saccharomyces cerevisiae S288C PMI40
Followed by: step 4

(4) State transition
Equation: Mannose 6-phosphate -> Mannose 1-phosphate
Enzyme or catalyst: P-Mannose mutase
Where:
  P-Mannose mutase: family of Homo sapiens PMM2, PMM1; Bos taurus PMM1, PMM2; Candida albicans SC5314 PMM1; Canis lupus familiaris PMM2; Drosophila melanogaster Pmm2; Leishmania major pmm; Macaca mulatta PMM2; Mus musculus Pmm1, Pmm2; Pan troglodytes PMM1, PMM2; Rattus norvegicus Pmm2, Pmm1
Followed by: step 5

(5) State transition
Equation: Mannose 1-phosphate -> GDP D-Mannose
Enzyme or catalyst: Mannose 1-P guanylyl transferase
Where:
  Mannose 1-P guanylyl transferase: family of Homo sapiens GMPPB, GMPPA; Aquifex aeolicus VF5 mpg; Arabidopsis thaliana KJC2, CYT1, At4g30570, At3g55590, KJC1; Bos taurus GMPPB; Caenorhabditis briggsae A0AAE9DTZ6; Caenorhabditis elegans Y47D9A.1; Canis lupus familiaris GMPPA; Deinococcus radiodurans R1 = ATCC 13939 = DSM 20539 DR_0710; Eremothecium gossypii ATCC 10895 MPG1; Leishmania major GDPMP; Macaca mulatta GMPPA, GMPPB; Monodelphis domestica GMPPA; Mus musculus Gmppb, Gmppa; Pan troglodytes GMPPB; Pyrobaculum aerophilum str. IM2 PAE3554; Rattus norvegicus Gmppa; Saccharomyces cerevisiae S288C PSA1; Streptomyces coelicolor A3(2) SCO1388; Synechocystis sp. PCC 6803 substr. Kazusa cugP, sll1496
Followed by: step 9, step 6

(6) State transition
Equation: GDP D-Mannose -> GDP-4-dehydro 6-deoxy-D-mannose
Enzyme or catalyst: GDP-Mannose 4,6-dehydratase
Where:
  GDP-Mannose 4,6-dehydratase: family of Homo sapiens GMDS; Arabidopsis thaliana MUR1; Bradyrhizobium diazoefficiens USDA 110 noeL, gmd; Caenorhabditis elegans gmd-2, bre-1; Escherichia coli K-12 gmd; Macaca mulatta GMDS; Monodelphis domestica A0A5F8HDN7; Mus musculus Gmds; Pan troglodytes GMDS; Pseudomonas aeruginosa PAO1 gmd; Rattus norvegicus Gmds
Followed by: step 7

(7) Known transition omitted
Equation: GDP-4-dehydro 6-deoxy-D-mannose -> GDP alphaL-Fucose
Followed by: step 8

(8) Known transition omitted
Equation: GDP alphaL-Fucose -> Glycoprotein

(9) State transition
Equation: GDP D-Mannose + (Alginate)n -> GDP + (Alginate)n+1
Enzyme or catalyst: Alginate synthase
Where:
  (Alginate)n = (Alginate)n+1

(10) State transition
Equation: Fructose 6-phosphate -> Fructose 1,6-phosphate
Followed by: step 11

(11) Truncation
Equation: Fructose 1,6-phosphate -> Dihydroxyacetone 3-P + Glyceraldehyde 3-P
Followed by: step 12

(12) Known transition omitted
Equation: Glyceraldehyde 3-P -> Pyruvate

Participating genes (6): GMDS, GMPPA, GMPPB, MPI, PMM1, PMM2